beta-Ureidopropionase Deficiency (SMP0125716)

Organism: Homo sapiens
Category: Metabolite Pathway / Disease

Proteins
Urea transporter 2 (SLC14A2, Q15849); CAD protein (CAD, P27708); Dihydroorotate dehydrogenase (quinone), mitochondrial (DHODH, Q02127); Soluble calcium-activated nucleotidase 1 (CANT1, Q8WVQ1); UMP-CMP kinase 2, mitochondrial (CMPK2, Q5EBM0); Nucleoside diphosphate kinase 6 (NME6, O75414); GTP:AMP phosphotransferase, mitochondrial (AK3, Q9UIJ7); Inosine triphosphate pyrophosphatase (ITPA, Q9BY32); CTP synthase 1 (CTPS1, P17812)

Description
Beta-ureidopropionase deficiency (Beta Alanine-Synthase Deficiency, UPB1, BUP1) is an autosomal recessive disease caused by mutations in the UPB1 gene which codes for beta-ureidopropionase. A deficiency in this enzyme results in accumulation of N-carbamyl-beta-amino acids. Symptoms include hypotonia, dystonic movements, scoliosis, microcephaly, and severe developmental delay.

References
PMID 17065070, PMID 15385443, PMID 1979741, PMID 15890648, PMID 8619816, PMID 16480261, PMID 1446837, PMID 7487077, PMID 22539336, PMID 28742282, PMID 21654728, PMID 17999954, PMID 14702039